Organism: Prochlorococcus marinus (strain MIT 9301)

Sub-pathway: L-tryptophan from chorismate
Step 2 of 5: Anthranilate phosphoribosyltransferase, gene trpD (P9301_09061), UniProt A3PCQ4, EC 2.4.2.18
  N-(5-phospho-beta-D-ribosyl)anthranilate + diphosphate = 5-phospho-alpha-D-ribose 1-diphosphate + anthranilate [RHEA:11768]
  Cofactors: Mg(2+)
  Evidence for the pathway: by sequence model
Step 4 of 5: Indole-3-glycerol phosphate synthase, gene trpC (P9301_14821), UniProt A3PED0, EC 4.1.1.48
  1-(2-carboxyphenylamino)-1-deoxy-D-ribulose 5-phosphate + H(+) = (1S,2R)-1-C-(indol-3-yl)glycerol 3-phosphate + CO2 + H2O [RHEA:23476]
  Evidence for the pathway: by sequence model
Step 5 of 5: Tryptophan synthase beta chain, gene trpB (P9301_01841), UniProt A3PAN2, EC 4.2.1.20
  (1S,2R)-1-C-(indol-3-yl)glycerol 3-phosphate + L-serine = D-glyceraldehyde 3-phosphate + L-tryptophan + H2O [RHEA:10532]
  Cofactors: pyridoxal 5'-phosphate
  Function: The beta subunit is responsible for the synthesis of L-tryptophan from indole and L-serine.
  Evidence for the pathway: by sequence model

Pathway: L-tryptophan biosynthesis (amino-acid biosynthesis) in Prochlorococcus marinus (strain MIT 9301).
